4-amino-4-deoxy-alpha-L-arabinose undecaprenyl phosphate biosynthesis in Escherichia coli (strain UTI89 / UPEC)

Class: Glycolipid biosynthesis

Sub-pathway: 4-amino-4-deoxy-alpha-L-arabinose undecaprenyl phosphate from UDP-4-deoxy-4-formamido-beta-L-arabinose and undecaprenyl phosphate
Step 1 of 2: Undecaprenyl-phosphate 4-deoxy-4-formamido-L-arabinose transferase, gene arnC (UTI89_C2536), UniProt Q1R9G1, EC 2.4.2.53
  UDP-4-deoxy-4-formamido-beta-L-arabinose + di-trans,octa-cis-undecaprenyl phosphate = 4-deoxy-4-formamido-alpha-L-arabinopyranosyl di-trans,octa-cis-undecaprenyl phosphate + UDP [RHEA:27722]
  Location: Cell inner membrane; Multi-pass membrane protein
  Evidence for the pathway: by sequence model
Step 2 of 2: Probable 4-deoxy-4-formamido-L-arabinose-phosphoundecaprenol deformylase ArnD, gene arnD (UTI89_C2538), UniProt Q1R9F9, EC 3.5.1.n3
  4-deoxy-4-formamido-alpha-L-arabinopyranosyl di-trans,octa-cis-undecaprenyl phosphate + H2O = 4-amino-4-deoxy-alpha-L-arabinopyranosyl di-trans,octa-cis-undecaprenyl phosphate + formate [RHEA:27734]
  Evidence for the pathway: by sequence model
